penta-methyl octacosanoate (cpd16021) in ModelSEED biochemistry

formula C33H65O2, charge -1, mass 493.0

BiGG pmocta

Formed in:
- 2 NADPH + 3 H+ + D-methylmalonyl-CoA + tetra-methyl hexacosanoate <=> H2O + 2 NADP + CoA + CO2 + penta-methyl octacosanoate (rxn10755)
Consumed in:
- 2 NADPH + 3 H+ + D-methylmalonyl-CoA + penta-methyl octacosanoate <=> H2O + 2 NADP + CoA + CO2 + hexa-methyl triacontanoic acid (C30:0, plus 6 methyl branches) (rxn10733)